SPOP: pathway-derived functional interactions
Reactome functional interaction network. Organism: Homo sapiens.

SPOP acts on [catalysis, shared input] RPS27A, UBA52, UBB, UBC.
SPOP is acted on by [activation] DZIP1.
SPOP is acted on by [catalysis] ADRM1, PSMA1, PSMA2, PSMA3, PSMA4, PSMA5, PSMA6, PSMA7, PSMB1, PSMB2, PSMB3, PSMB4, PSMB5, PSMB6, PSMB7, PSMC1, PSMC2, PSMC3, PSMC4, PSMC5, PSMC6, PSMD1, PSMD11, PSMD12, PSMD13, PSMD14, PSMD2, PSMD3, PSMD6, PSMD7, PSMD8, SEM1.
SPOP is functionally linked, without direction, to [same complex, shared input] GLI2, GLI3.
SPOP is functionally linked, without direction, to [same complex] CUL3, RBX1, SPOPL.